Pathway figure: Pathways of DMSP biosynthesis in higher plants and marine algae (adapted from [])
Paper: Transcriptomic analysis of the response of Acropora millepora to hypo-osmotic stress provides insights into DMSP biosynthesis by corals. Catalina Aguilar, et al. BMC Genomics. 2017;18:612. PMC5557254, F1

Caption: Pathways of DMSP biosynthesis in higher plants and marine algae (adapted from []). a Compositae pathway (described in Wollastonia biflora, in blue). b Gramineae pathway (described in Spartina alterniflora, in blue/red). c Marine algal pathway (described in Ulva intestinalis, in green). d Methyl cycle and the enzymes involved in methionine biosynthesis. Dimethylsulphonio-2-hydroxybutyrate (DMSHB); dimethylsulphoniopropionate (DMSP); DMSP-aldehyde (DMSP-ald); 4-methylthio-2-hydroxybutyrate (MTHB); 2-oxo-4-methylthiobutanoate (MTOB); S-adenosylhomocysteine (SAH); S-adenosylmethione (SAM); S-methylmethionine (SMM). Enzyme types and associated cofactors are shown in italics (refer to Table for the enzyme names)
